PI3K subunits (Phosphoinositide 3-kinase subunits)
Signalling relations curated in SPIKE. Organism: Homo sapiens.
A family of lipid kinases that direct a wide range of cellular processes and cell fate decisions. 

- Family with members: PIK3R5, PIK3R4, PIK3C3, PIK3R3, PI3K - p110, PI3K - p85, Class II PI3Ks